# hsa-miR-127-3p

Organism: Homo sapiens
Source: miRTarBase
Content: experimentally tested microRNA to target interactions; genes are those of the organism named

Repressed targets with strong evidence (16):
- MAPK4 (mitogen-activated protein kinase 4): Luciferase reporter assay, qRT-PCR, Western blot (site GGCAGAACACGUGAAGGAUCCGA, GGCAGAACACGUGAATTCGAATA); PMID 23880861
- PRDM1 (PR/SET domain 1): qRT-PCR, Luciferase reporter assay, Western blot (site CGCUGCCCUCAGAUGGAGCCCG); PMID 19530237
- SERPINB9 (serpin family B member 9): Luciferase reporter assay, qRT-PCR, Western blot; PMID 24517116
- KMT5A (lysine methyltransferase 5A): Luciferase reporter assay; Luciferase reporter assay, Western blot (site GGAUCCGA, GGACUUGA); Luciferase reporter assay, Western blot; PMID 22720056, 26707641
- XRCC3 (X-ray repair cross complementing 3): Luciferase reporter assay, qRT-PCR, Western blot; PMID 27590853
- SFRP1 (secreted frizzled related protein 1): Luciferase reporter assay, qRT-PCR, Western blot; PMID 24517116
- BCL6 (BCL6 transcription repressor): Luciferase reporter assay; Luciferase reporter assay, Microarray, Northern blot, qRT-PCR, Western blot (site CUGCAGGCAGACACGGAUCUGA, CUGCAGGCAGACAAAACCGGUU); Immunoblot, Luciferase reporter assay, qRT-PCR; PMID 17581274, 16766263, 24282530
- MGMT (O-6-methylguanine-DNA methyltransferase): Microarray, qRT-PCR, Western blot; PMID 27057640
- MMP13 (matrix metallopeptidase 13): Luciferase reporter assay (site agcuuGGUUCUGUGAACAAGCUUCAg ); PMID 23762330
- SEPTIN7 (septin 7): Luciferase reporter assay; PMID 24604520
- XBP1 (X-box binding protein 1): Luciferase reporter assay (site UUCCCAGCGUGGCGGAUCCGG); PMID 19530237
- ZWINT (ZW10 interacting kinetochore protein): Luciferase reporter assay, qRT-PCR, Western blot; PMID 24517116
- RGMA (repulsive guidance molecule BMP co-receptor a): Luciferase reporter assay, qRT-PCR, Western blot; PMID 24517116
- SKI (SKI proto-oncogene): Luciferase reporter assay, qRT-PCR, Western blot; PMID 24517116
- BAG5 (BAG cochaperone 5): Luciferase reporter assay, qRT-PCR; PMID 27571744
- CDH11 (cadherin 11): Luciferase reporter assay, Western blotting, qRT-PCR; PMID 33574696

Weak evidence from ELISA, qRT-PCR, PMID 25347932 (1):
PIK3CG

Weak evidence from HITS-CLIP, PMID 23824327 (1):
BOLA1

Weak evidence from HITS-CLIP, PMID 24374217 (10):
ACTR3B, USP35, TGM2, NBEA, SEC31A, SLC29A1, DAGLA, KCNA6, LGALS8, ACTR3C

Weak evidence from PAR-CLIP, PMID 27292025 (2):
COTL1 GRK2
